MNXR200493: reaction in the MetaNetX namespace

Reaction: octanoyl-AMP (MNXM1119363) + a [lipoyl-carrier protein]-L-lysine (MNXM146358) = 2 H(+) (MNXM1) + AMP (MNXM728294) + a [lipoyl-carrier protein] N6-octanoyl-L-lysine (MNXM8958)
Mass and charge balanced.
Compounds:
- octanoyl-AMP (MNXM1119363; chebi:156260), C18H27N5O8P, charge -1, SMILES CCCCCCCC(=O)OP(=O)([O-])OC[C@H]1O[C@@H](N2C=NC3=C2N=CN=C3N)[C@H](O)[C@@H]1O
- a [lipoyl-carrier protein]-L-lysine (MNXM146358; metacycM:Lipoyl-Protein-L-Lysine), C6H13N2O*2, charge 1, SMILES [*]N[C@@H](CCCC[NH3+])C([*])=O
- H(+) (MNXM1; mnx:PROTON), H, charge 1, SMILES [H+]
- AMP (MNXM728294; chebi:456215), C10H12N5O7P, charge -2, SMILES NC1=NC=NC2=C1N=CN2[C@@H]1O[C@H](COP(=O)([O-])[O-])[C@@H](O)[C@H]1O
- a [lipoyl-carrier protein] N6-octanoyl-L-lysine (MNXM8958; metacycM:Octanoylated-domains), C14H26N2O2*2, charge 0, SMILES [*]N[C@@H](CCCCNC(=O)CCCCCCC)C([*])=O

The same reaction in each source database:
- MetaCyc RXN-24036: a [lipoyl-carrier protein]-L-lysine + (octanoyl)adenylate => a [lipoyl-carrier protein] N6-octanoyl-L-lysine + AMP + 2 H+
